pheromone response MAPK cascade (GO:0071507)
GO-CAM causal activity model. Organism: Schizosaccharomyces pombe.
make all respone to nitrogen starvation add P and H cell info normalise localizations add all evidences
Gene products: byr1, byr2, cpp1, cwp1, gap1, gpa1, mam1, mam2, mam4, map2, map3, mfm1, mfm2, mfm3, ras1, rce1, rgs1, sms1, spk1, ste11, ste4, ste6, sxa2

Activities in causal order:
1. protein farnesyltransferase activity, enabled by protein farnesyltransferase complex (made of cpp1, cwp1) [GO_REF:0000111]
   input: mfm1; mfm2; mfm3
   part of: peptide pheromone maturation [GO_REF:0000111]
   provides input for step 2 (rce1 endopeptidase activity) [GO_REF:0000111]
2. endopeptidase activity, enabled by rce1 [GO_REF:0000117]
   input: mfm3; mfm2; mfm1
   part of: CAAX-box protein processing (part of peptide pheromone maturation) [GO_REF:0000002]
   provides input for step 3 (mam4 protein C-terminal S-isoprenylcysteine carboxyl O-methyltransferase activity) [GO_REF:0000117]
3. protein C-terminal S-isoprenylcysteine carboxyl O-methyltransferase activity, enabled by mam4 [GO_REF:0000116]
   input: mfm1; mfm2; mfm3
   part of: peptide pheromone maturation (part of conjugation with cellular fusion) [GO_REF:0000024]
   provides input for step 4 (mam1 ABC-type oligopeptide transporter activity) [GO_REF:0000116]
4. ABC-type oligopeptide transporter activity, enabled by mam1 [PMID 16288715, PMID 9236781]
   occurs in: plasma membrane [GO_REF:0000111]
   part of: peptide pheromone export by transmembrane transport (part of conjugation with cellular fusion) [PMID 16288715, PMID 9236781]
   is constitutively upstream of step 7 (mfm2 mating pheromone activity) [PMID 16288715, PMID 9236781]; step 6 (mfm1 mating pheromone activity) [PMID 16288715, PMID 9236781]; step 5 (mfm3 mating pheromone activity) [PMID 16288715, PMID 9236781]
5. mating pheromone activity, enabled by mfm3 [PMID 8196631, PMID 8380233, PMID 9032282]
   occurs in: extracellular region [GO_REF:0000024]
   part of: positive regulation of pheromone response MAPK cascade [PMID 12501333, PMID 8196631, PMID 8380233]
   directly positively regulates (+) step 8 (map3 mating-type M-factor pheromone receptor activity) [PMID 8196631, PMID 8380233, PMID 9032282]
6. mating pheromone activity, enabled by mfm1 [PMID 8196631, PMID 9032282]
   occurs in: extracellular region [PMID 16288715]
   part of: positive regulation of pheromone response MAPK cascade [PMID 12501333, PMID 8196631, PMID 8380233]
   directly positively regulates (+) step 8 (map3 mating-type M-factor pheromone receptor activity) [PMID 8196631, PMID 9032282]
7. mating pheromone activity, enabled by mfm2 [PMID 8196631, PMID 8380233, PMID 9032282]
   occurs in: extracellular region [GO_REF:0000024]
   part of: positive regulation of pheromone response MAPK cascade [PMID 12501333, PMID 8196631, PMID 8380233]
   directly positively regulates (+) step 8 (map3 mating-type M-factor pheromone receptor activity) [PMID 8196631, PMID 8380233, PMID 9032282]
8. mating-type M-factor pheromone receptor activity, enabled by map3 [PMID 8380233]
   occurs in: plasma membrane of cell tip [PMID 15300681]
   part of: positive regulation of pheromone response MAPK cascade [GO_REF:0000033]
   is constitutively upstream of step 9 (map3 guanyl-nucleotide exchange factor activity) [PMID 8380233]
9. guanyl-nucleotide exchange factor activity, enabled by map3 [GO_REF:0000043]
   occurs in: plasma membrane of cell tip [PMID 15300681]
   part of: positive regulation of pheromone response MAPK cascade [PMID 8380233]
   directly positively regulates (+) step 16 (gpa1 protein-macromolecule adaptor activity) [GO_REF:0000043]
10. GTPase activator activity, enabled by rgs1 [GO_REF:0000024]
   occurs in: extrinsic component of cytoplasmic side of plasma membrane [GO_REF:0000111]
   part of: negative regulation of pheromone response MAPK cascade [PMID 11554925]
   directly positively regulates (+) step 11 (gpa1 GTPase activity)
11. GTPase activity, enabled by gpa1 [PMID 1905818, PMID 19285552]
   occurs in: extrinsic component of cytoplasmic side of plasma membrane
   part of: negative regulation of pheromone response MAPK cascade [PMID 1905818]
   directly negatively regulates (-) step 16 (gpa1 protein-macromolecule adaptor activity) [PMID 1905818, PMID 19285552]
12. serine-type carboxypeptidase activity, enabled by sxa2 [PMID 10792724]
   occurs in: extracellular region [PMID 8736868, PMID 8861202, PMID 8879048, PMID 9191272, PMID 9599405]
   part of: negative regulation of pheromone response MAPK cascade [PMID 8879048, PMID 9191273, PMID 9599405]
   directly negatively regulates (-) step 13 (map2 mating pheromone activity) [PMID 10792724]
13. mating pheromone activity, enabled by map2 [PMID 22500108, PMID 8196631, PMID 8314086]
   occurs in: cell surface [PMID 8314086]
   part of: positive regulation of pheromone response MAPK cascade [PMID 12501333, PMID 22500108]
   directly positively regulates (+) step 14 (mam2 mating-type P-factor pheromone receptor activity) [PMID 22500108, PMID 8196631, PMID 8314086]
14. mating-type P-factor pheromone receptor activity, enabled by mam2 [PMID 15659165]
   occurs in: mating projection membrane [PMID 27020743]
   part of: positive regulation of pheromone response MAPK cascade [PMID 15659165, PMID 1657593, PMID 22500108, PMID 25157670]
   is constitutively upstream of step 15 (mam2 guanyl-nucleotide exchange factor activity) [PMID 15659165]
15. guanyl-nucleotide exchange factor activity, enabled by mam2 [GO_REF:0000111]
   occurs in: plasma membrane of cell tip [PMID 25157670]
   part of: positive regulation of pheromone response MAPK cascade [GO_REF:0000111]
   directly positively regulates (+) step 16 (gpa1 protein-macromolecule adaptor activity) [GO_REF:0000111]
16. protein-macromolecule adaptor activity, enabled by gpa1
   occurs in: extrinsic component of cytoplasmic side of plasma membrane
   part of: positive regulation of pheromone response MAPK cascade [PMID 1905818]
   directly positively regulates (+) step 19 (ste6 guanyl-nucleotide exchange factor activity); step 17 (sms1 MAP kinase scaffold activity)
17. MAP kinase scaffold activity, enabled by sms1 [GO_REF:0000051]
   occurs in: cell tip
   part of: pheromone response MAPK cascade
   directly positively regulates (+) step 23 (byr1 MAP kinase kinase activity) [GO_REF:0000051]; step 24 (spk1 MAP kinase activity) [GO_REF:0000051]; step 18 (ste4 protein serine/threonine kinase activator activity) [GO_REF:0000051]
   is constitutively upstream of step 22 (byr2 MAP kinase kinase kinase activity) [GO_REF:0000051]
18. protein serine/threonine kinase activator activity, enabled by ste4 [GO_REF:0000033, PMID 8816472]
   part of: pheromone response MAPK cascade [PMID 8816472, PMID 9315645]
   directly positively regulates (+) step 22 (byr2 MAP kinase kinase kinase activity) [GO_REF:0000033, PMID 8816472]
19. guanyl-nucleotide exchange factor activity, enabled by ste6 [PMID 12052869]
   occurs in: mating projection actin fusion focus [PMID 29453312]
   part of: positive regulation of pheromone response MAPK cascade [PMID 12052869]
   directly positively regulates (+) step 21 (ras1 GTPase activity) [PMID 12052869]
20. GTPase activator activity, enabled by gap1 [PMID 24147005, PMID 29453312]
   occurs in: mating projection [PMID 29453312]
   part of: pheromone response MAPK cascade [PMID 1883874]
   directly negatively regulates (-) step 21 (ras1 GTPase activity) [PMID 24147005, PMID 29453312]
21. GTPase activity, enabled by ras1 [PMID 7483844]
   occurs in: mating projection actin fusion focus [PMID 29453312]
   part of: positive regulation of pheromone response MAPK cascade [PMID 12052869, PMID 23447405, PMID 8196631, PMID 8314086, PMID 8443406, PMID 9315645]
   directly positively regulates (+) step 22 (byr2 MAP kinase kinase kinase activity) [PMID 7483844]
22. MAP kinase kinase kinase activity, enabled by byr2 [PMID 8443406, PMID 9315645]
   occurs in: cell tip [PMID 9514947]
   part of: pheromone response MAPK cascade [PMID 15713656, PMID 8196631, PMID 8443406, PMID 9315645]
   directly positively regulates (+) step 23 (byr1 MAP kinase kinase activity) [PMID 8443406, PMID 9315645]
23. MAP kinase kinase activity, enabled by byr1 [PMID 11683500, PMID 33823663]
   occurs in: cell tip [PMID 11683500]
   part of: pheromone response MAPK cascade [PMID 8196631, PMID 8413241, PMID 8443406]
   directly positively regulates (+) step 24 (spk1 MAP kinase activity) [PMID 11683500, PMID 33823663]
24. MAP kinase activity, enabled by spk1 [PMID 15713656, PMID 33823663]
   occurs in: nucleus [PMID 16823372]
   part of: pheromone response MAPK cascade [PMID 15713656, PMID 8196631, PMID 8413241, PMID 8443406]
   directly positively regulates (+) step 25 (ste11 DNA-binding transcription activator activity, RNA polymerase II-specific) [PMID 15713656, PMID 33823663]
25. DNA-binding transcription activator activity, RNA polymerase II-specific, enabled by ste11 [PMID 10908327, PMID 10982411, PMID 11554925, PMID 1657709, PMID 9233811]